MNXR176568: lipoyltransferase

Reaction: Lipoyl-Protein-N6-lipoyllysine (MNXM527980) + [glycine cleavage system lipoyl-carrier protein]-L-lysine (MNXM97327) = Lipoyl-Protein (MNXM741257) + a [glycine-cleavage complex H protein] N6-[(R)-lipoyl]-L-lysine (MNXM7712)
Not balanced or not checked.
Compounds:
- Lipoyl-Protein-N6-lipoyllysine (MNXM527980; seedM:cpd27418), C14H25N2O2S2*2, charge 1, SMILES [*][NH2+][C@@H](CCCCNC(=O)CCCC[C@H]1CCSS1)C([*])=O
- [glycine cleavage system lipoyl-carrier protein]-L-lysine (MNXM97327; metacycM:Gcv-H), C6H13N2O*2, charge 1, SMILES [*]N[C@@H](CCCC[NH3+])C([*])=O
- Lipoyl-Protein (MNXM741257; seedM:cpd27417)
- a [glycine-cleavage complex H protein] N6-[(R)-lipoyl]-L-lysine (MNXM7712; metacycM:PROTEIN-LIPOYLLYSINE), C14H24N2O2S2*2, charge 0, SMILES [*]N[C@@H](CCCCNC(=O)CCCC[C@H]1CCSS1)C([*])=O

The same reaction in each source database:
- ModelSEED rxn23331 (lipoyltransferase; RXN-13032.c): Lipoyl-Protein + PROTEIN-LIPOYLLYSINE = Gcv-H + Lipoyl-Protein-N6-lipoyllysine
